Glycogen biosynthesis in Aspergillus oryzae (strain ATCC 42149 / RIB 40) (Yellow koji mold)

Class: Glycan biosynthesis

Member: 1,4-alpha-glucan-branching enzyme, gene gbeA, UniProt Q96VA4, EC 2.4.1.18
  Transfers a segment of a (1->4)-alpha-D-glucan chain to a primary hydroxy group in a similar glucan chain.
  Location: Cytoplasm
  Function: Glycogen-branching enzyme participates in the glycogen biosynthetic process along with glycogenin and glycogen synthase. Generates alpha-1,6-glucosidic branches from alpha-1,4-linked glucose chains, to increase solubility of the glycogen polymer.
  Evidence for the pathway: by similarity
